Schematic overview of study design
Identification of shared and unique susceptibility pathways among cancers of the lung, breast, and prostate from genome-wide association studies and tissue-specific protein interactions. David C. Qian, et al. Hum Mol Genet. 2015 Dec 20;24(25):7406-7420. PMC4664175, F1

Schematic overview of study design. Lung cancer is used as an illustrative example. (A) The lung cancer susceptibility network was constructed from the lung-expressed products of genes that are located within 10 kb of independent lung cancer-associated SNPs (‘key proteins’) along with mutual tissue-specific interaction partners (‘linking proteins’). (B) This cartoon depicts protein participants in a pathway from the Reactome database. Key proteins for lung cancer are bubbled in yellow. (C) Key proteins for both lung cancer and breast cancer involved in the same pathway are bubbled in orange, the intersection of yellow and red. Shared and unique key proteins between other cancer pairs are portrayed analogously. (D) Formula for the hypergeometric pathway enrichment P-value.
